microRNA: hsa-miR-6852-5p
Species: Mus musculus
Database: miRTarBase
Content: experimentally tested microRNA to target interactions; genes are those of the organism named

Weak evidence from HITS-CLIP聽, PMID 24038734 (1):
Tbc1d13
